8-methyl-3-oxo-nonanoyl-ACP (cpd11554) in ModelSEED biochemistry

formula C21H37N2O9PRS, charge -1, mass 525.0

Formed in:
- Malonyl-acyl-carrierprotein- + 6-methyl-heptanoyl-ACP <=> CO2 + ACP + 8-methyl-3-oxo-nonanoyl-ACP (rxn05417, EC 2.3.1.0)
Consumed in:
- NADPH + H+ + 8-methyl-3-oxo-nonanoyl-ACP <=> NADP + 8-methyl-3-hydroxy-nonanoyl-ACP (rxn05418, EC 1.1.1.0)